Reaction: Threonyl-Threonyl-Arginine (MNXM744916) [side 1] = Threonyl-Threonyl-Arginine (MNXM744916) [side 2]
Mass and charge balanced. Transport between compartments.

The same reaction in each source database:
- BiGG: Threonyl-Threonyl-Arginine [model boundary] = Threonyl-Threonyl-Arginine [extracellular]

Names: Exchange of ThrThrArg

Source identifiers: BiGG EX_thrthrarg_e
MetaNetX MNXR157151
